MNXR184905: reaction in the MetaNetX namespace

Reaction: 2 H(+) (MNXM1) + 2 Reduced-ferredoxins (MNXM681091) + O2 (MNXM735438) + 18:1-16:1-MGDG (MNXM7971) = 2 Oxidized-ferredoxins (MNXM588581) + 1-18:2-2-16:1-monogalactosyldiacylglycerol (MNXM6593) + 2 H2O (WATER)
Mass and charge balanced.
Compounds:
- H(+) (MNXM1; mnx:PROTON), H, charge 1, SMILES [H+]
- Reduced-ferredoxins (MNXM681091; seedM:cpd28082), Fe2S2*8, charge 5, SMILES [*][*][Fe+2]1([*][*])S[Fe+3]([*][*])([*][*])S1
- O2 (MNXM735438; chebi:15379), O2, charge 0, SMILES O=O
- 18:1-16:1-MGDG (MNXM7971; chebi:191330), C43H78O10, charge 0, SMILES CCCCCCCC/C=C\CCCCCCCC(=O)OC[C@H](CO[C@@H]1O[C@H](CO)[C@H](O)[C@H](O)[C@H]1O)OC(=O)CCCCC/C=C\CCCCCCCC
- Oxidized-ferredoxins (MNXM588581; seedM:cpd27757), Fe2S2*8, charge 6, SMILES [*][*][Fe+3]1([*][*])S[Fe+3]([*][*])([*][*])S1
- 1-18:2-2-16:1-monogalactosyldiacylglycerol (MNXM6593; metacycM:CPD-8075), C43H76O10, charge 0, SMILES CCCCC/C=C\C/C=C/CCCCCCCC(=O)OC[C@H](CO[C@@H]1O[C@H](CO)[C@H](O)[C@H](O)[C@H]1O)OC(=O)CCCCC/C=C\CCCCCCCC
- H2O (WATER; mnx:WATER), H2O, charge 0, SMILES [H]O[H]

The same reaction in each source database:
- ModelSEED rxn42999: O2 + 2 H+ + 1-(9Z-octadecenoyl)-2-(7Z-hexadecenoyl)-3-O-beta-D-galactosyl-sn-glycerol, + 2 Reduced-ferredoxins = 2 H2O + 1-(9Z,12Z-octadecadienoyl)-2-(7Z-hexadecenoyl)-3-O-beta-D-galactosyl-sn-glycerol + 2 Oxidized-ferredoxins
